Relations of Homo sapiens CLEC1B in Comparative Toxicogenomics Database, through Pathway Commons
Gene-to-gene relations here were derived automatically, often by joining two papers through a shared chemical. They need not mean that one gene acts on the other.

CLEC1B is affected by 2-palmitoylglycerol [PMID 37199045]; CGP 52608 [PMID 28238834]; cytarabine [PMID 21198554]; disodium selenite [PMID 18175754]; nickel atom [PMID 23195993].
CLEC1B is in a complex with RORA.